An enzyme

Reaction:
thiosulfate + dithioerythritol = sulfite + 4,5-cis-dihydroxy-1,2-dithiacyclohexane (i.e. oxidized dithioerythritol) + sulfide

Reactions in KEGG:
Thiosulfate + Dithioerythritol + H+ <=> Sulfite + Hydrogen sulfide + 4,5-cis-Dihydroxy-1,2-dithiacyclohexane (R05072)

Substrates:
thiosulfate; dithioerythritol

Products:
sulfite; 4,5-cis-dihydroxy-1,2-dithiacyclohexane; sulfide

This enzyme is thiosulfate---dithiol sulfurtransferase.
EC 2.8.1.5
Class: Transferases > Transferring sulfur-containing groups > Sulfurtransferases
Systematic name: thiosulfate:dithioerythritol sulfurtransferase
Also called: thiosulfate reductase; TSR

Comment:
The enzyme from Chlorella shows very little activity towards monothiols such as glutathione and cysteine (cf. EC 2.8.1.3 thiosulfate---thiolsulfurtransferase). The enzyme probably transfers the sulfur atom onto one thiol group to form -S-S-, and sulfide is spontaneously expelled from this by reaction with the other thiol group. May be identical with EC 2.8.1.1 thiosulfate sulfurtransferase.

History:
EC 2.8.1.5 created 1989, modified 1999

References:
Schmidt A et al. Isolation and characterization of thiosulfate reductases from the green alga Chlorella fusca. Planta 162:243-9 (1984) PMID:24253096
